Pathway figure: cGAS-STING pathway and the NFKB pathway
Paper: The cGAS-STING pathway: a therapeutic target in diabetes and its complications. Wenjie He, et al. Burns Trauma. 2024;12(NA). PMC10838060, F2
Candidate Homo sapiens genes, from OCR of the figure and alias matching: ATM, TBK1, TRAF6, ULK1, TRIM32, TRIM5

Caption: cGAS-STING pathway and the NF-κB pathway. DNA damage can be recognized by ATM, PARP-1 and c32/56, leading to activation of ubiquitination of STING or NEMO, resulting in activation of the NF-κB signaling pathway. TBK1 may also induce activation of IKK, which activates NF-κB. in addition, TBK1 plays a dual role in metabolism. During energy consumption, the AMPK signaling pathway can activate TBK1 via ULK1, which in turn acts as a feedback system to inhibit AMPK, thereby suppressing caloric expenditure. Over-activated TBK1 in turn suppresses inflammation and insulin resistance by inhibiting obesity-mediated activation of NIK and NF-κB. ATM ataxia telangiectasia mutated, PARP-1 poly (ADP-ribose) polymerase1, STING stimulator of interferon genes, TRAF TNF receptor associated factor, IKK inhibitor of kappa B kinase, IκB inhibitory nuclear factor- κB, TAK1 transforming growth factor-beta-activated kinase 1, NIK NF-κB-inducing kinase, AMPK AMP-activated protein kinase, ULK1 UNC-52-like kinase 1, NEMO NF-κB essential modulator, TRIM tripartite motif, K63 lysine 63, cGAS cyclic GMP-AMP synthase
